Automatic matches of the figure's words to Homo sapiens gene names (unchecked): AN, ALDH1A3, EGFR

Caption: This diagram illustrates the self-reinforcing metabolic cycle in CCA and its effects on the TME. In CCA cells, lactate accumulation from heightened glycolysis activates the EGFR-ALDH1A3 signaling pathway, further promoting glycolysis and contributing to the malignant phenotype. This results in lactate efflux via MCT4, creating an acidic TME that impairs immune function. The figure highlights key immune alterations in the TME, including impaired DC maturation, which inhibits the activation of adaptive immune responses, and direct suppression of NK cell cytotoxicity, reducing antitumor immunity. Additionally, CD8+ T cell function is impaired, and monocytes are skewed toward an immunosuppressive M2 macrophage phenotype, further exacerbating immune evasion. These metabolic and immune alterations promote cancer progression by both directly fueling tumor growth and preventing effective immune surveillance. CCA, Cholangiocarcinoma; TME, tumor microenvironment; DC, Dendritic Cell; NK, Natural Killer
Paper: Metabolic collusion driving immune evasion in cholangiocarcinoma: unmasking the dual control of the immuno-metabolic microenvironment. Jingnan Xue, et al. Front Immunol. 2025 Nov 28;16(NA). PMC12698618, F2
Pathway figure: This diagram illustrates the self-reinforcing metabolic cycle in CCA and its effects on the TME
